Organism: Homo sapiens
Type: enzyme
EC: 3.1.1.-
General function: Involved in binding
Specific function: Possibly involved in cell-cell and cell-matrix interactions during inflammation and tumorigenesis
Domains: Xlink (PF00193), CUB; (PF00431)

Associated metabolites
Hyaluronic acid

Gene Ontology
Function: polysaccharide binding; pattern binding; glycosaminoglycan binding; hyaluronic acid binding; binding
Process: cell adhesion; cellular process

References
PMID 15815621, PMID 15489334, PMID 17287340, PMID 1730767, PMID 11854277, PMID 7516184, PMID 8797823

Protein: Tumor necrosis factor-inducible gene 6 protein (gene TNFAIP6, UniProt P98066, HMDBP02345, locus 2q23.3); also called Hyaluronate-binding protein, TNF alpha-induced protein 6, TNF-stimulated gene 6 protein, TSG-6, Tumor necrosis factor alpha-induced protein 6